CEP131 (Homo sapiens): relations recorded in Comparative Toxicogenomics Database
This database curates links between chemicals and genes. Its gene-to-gene pairs are inferred by rule, often only because both genes are linked to the same chemical, so the cited papers may not show a direct effect.

CEP131 has its expression controlled by INS [PMID 28628672].
CEP131 is affected by 17beta-estradiol [PMID 21453500]; 2-methylcholine [PMID 21179406]; 3-isobutyl-1-methyl-7H-xanthine [PMID 28628672]; Arsenic [PMID 25304211]; FR900359 [PMID 37730182]; N(alpha)-methyl-L-tryptophan [PMID 31054353]; acrylamide [PMID 32763439]; benzo[a]pyrene [PMID 27901495]; benzo[e]pyrene [PMID 30157460]; bisphenol A [PMID 31601247]; bisphenol F [PMID 28628672]; caffeine [PMID 35688186]; cisplatin [PMID 27392435]; coumarin [PMID 35688186]; dexamethasone [PMID 28628672]; indometacin [PMID 28628672]; ivermectin [PMID 32959892]; methapyrilene [PMID 30157460]; methyl methanesulfonate [PMID 23649840]; progesterone [PMID 21453500]; ribonucleotide; sodium arsenite [PMID 33939924]; valproic acid [PMID 29154799].
CEP131 is in a complex with CAPRIN1.